MNXR159737: reaction in the MetaNetX namespace

Reaction: 2 PMF (MNXM01) [side 1] + Mn(2+) (MNXM2255) [side 2] = 2 PMF (MNXM01) [side 2] + Mn(2+) (MNXM2255) [side 1]
Mass and charge balanced. Transport between compartments.

The same reaction in each source database:
- BiGG Mn2t: Manganese [cytosol] + 2 H+ [extracellular] = 2 H+ [cytosol] + Manganese [extracellular]
